UDP-N-acetyl-alpha-D-glucosamine biosynthesis in Thermoanaerobacter pseudethanolicus (strain ATCC 33223 / 39E) (Clostridium thermohydrosulfuricum)

Class: Nucleotide-sugar biosynthesis

Sub-pathway: N-acetyl-alpha-D-glucosamine 1-phosphate from alpha-D-glucosamine 6-phosphate (route II)
Step 2 of 2: Bifunctional protein GlmU, gene glmU (Teth39_0161), UniProt B0KBF5, EC 2.7.7.23, 2.3.1.157
  alpha-D-glucosamine 1-phosphate + acetyl-CoA = N-acetyl-alpha-D-glucosamine 1-phosphate + CoA + H(+) [RHEA:13725]
  N-acetyl-alpha-D-glucosamine 1-phosphate + UTP + H(+) = UDP-N-acetyl-alpha-D-glucosamine + diphosphate [RHEA:13509]
  Cofactors: Mg(2+)
  Location: Cytoplasm
  Evidence for the pathway: by sequence model

Sub-pathway: UDP-N-acetyl-alpha-D-glucosamine from N-acetyl-alpha-D-glucosamine 1-phosphate
Step 1 of 1: Bifunctional protein GlmU, gene glmU (Teth39_0161), UniProt B0KBF5, EC 2.7.7.23, 2.3.1.157
  alpha-D-glucosamine 1-phosphate + acetyl-CoA = N-acetyl-alpha-D-glucosamine 1-phosphate + CoA + H(+) [RHEA:13725]
  N-acetyl-alpha-D-glucosamine 1-phosphate + UTP + H(+) = UDP-N-acetyl-alpha-D-glucosamine + diphosphate [RHEA:13509]
  Cofactors: Mg(2+)
  Location: Cytoplasm
  Evidence for the pathway: by sequence model
